energy-converting hydrogenase A subunit H
KEGG ortholog K14099
Symbol: ehaH

## Functional classification
  KEGG Orthology (KO) > Not Included in Pathway or Brite > Unclassified: metabolism > Energy metabolism

## Cross-references
  COG: COG4078

## References
  Thauer RK et al. Methanogenic archaea: ecologically relevant differences in energy conservation. Nat Rev Microbiol 6:579-91 (2008) doi:10.1038/nrmicro1931
  Tersteegen A and Hedderich R. Methanobacterium thermoautotrophicum encodes two multisubunit membrane-bound [NiFe] hydrogenases. Transcription of the operons and sequence analysis of the deduced proteins. Eur J Biochem 264:930-43 (1999) doi:10.1046/j.1432-1327.1999.00692.x
  Anderson I et al. Genomic characterization of methanomicrobiales reveals three classes of methanogens. PLoS One 4:e5797 (2009) doi:10.1371/journal.pone.0005797
